Pathway figure: Schematic representation of IKK/NKFB-like signaling pathway regulating NO levels in tomato seedlings
Paper: NO way!. Sangeeta Negi, et al. Plant Signal Behav. 2011 Jul;6(7):1049-1052. PMC3257793, F1
Text mining of the figure suggests these Homo sapiens genes: IKBKB, CHUK, IKBKG

Caption: Schematic representation of IKK/NκFB-like signaling pathway regulating NO levels in tomato seedlings. The sites of action of the pharmacological inhibitors as derived from existing mammalian models are indicated. The putative role of native SHR as a repressor of a NFκB-like molecule is also indicated. The mutation in shr presumably results in the removal of this negative regulator thereby resulting in the constitutive transcriptional activation of a NOS-like enzyme. The increase in NOS-like activity leads to increase in NO levels in the mutant resulting in inhibition of root elongation.
